sptb (ZFIN:ZDB-GENE-000906-1)
GO-CAM causal activity model. Organism: Danio rerio.

Annotated activities:
- sptb acts causally upstream of or within embryonic hemopoiesis [PMID 9007251]
- sptb acts causally upstream of or within erythrocyte development [PMID 11060238]